Fam193b (MGI:MGI:2385851)
Organism: Mus musculus
Type: Gene Ontology causal activity model

Annotated activities:
- Fam193b has no recorded biological process [GO_REF:0000015]
- Fam193b has no recorded molecular function [GO_REF:0000015]
Other statements:
- Fam193b (located in cytoplasm (part of fibroblast)) [PMID 21177767]